MNXR200863: reaction in the MetaNetX namespace

Reaction: (glycyl)(n)-glycyl-L-glutamyl-[protein] (MNXM1560831) + glycine (MNXM29) + ATP (MNXM3) = (glycyl)(n+1)-glycyl-L-glutamyl-[protein] (MNXM1560832) + ADP (MNXM40333) + phosphate (MNXM9)
Not balanced or not checked.
Compounds:
- (glycyl)(n)-glycyl-L-glutamyl-[protein] (MNXM1560831; rheaP:17208)
- glycine (MNXM29; chebi:57305), C2H5NO2, charge 0, SMILES [NH3+]CC(=O)[O-]
- ATP (MNXM3; chebi:30616), C10H12N5O13P3, charge -4, SMILES NC1=NC=NC2=C1N=CN2[C@@H]1O[C@H](COP(=O)([O-])OP(=O)([O-])OP(=O)([O-])[O-])[C@@H](O)[C@H]1O
- (glycyl)(n+1)-glycyl-L-glutamyl-[protein] (MNXM1560832; rheaP:17209)
- ADP (MNXM40333; chebi:456216), C10H12N5O10P2, charge -3, SMILES NC1=NC=NC2=C1N=CN2[C@@H]1O[C@H](COP(=O)([O-])OP(=O)([O-])[O-])[C@@H](O)[C@H]1O
- phosphate (MNXM9; chebi:43474), HO4P, charge -2, SMILES [H]OP(=O)([O-])[O-]

The same reaction in each source database:
- Rhea 67184: (glycyl)(n)-glycyl-L-glutamyl-[protein] + glycine + ATP = (glycyl)(n+1)-glycyl-L-glutamyl-[protein] + ADP + phosphate + H(+)
